MNXR133990: reaction in the MetaNetX namespace

Reaction: N-Succinyl-L-phenylalanine (MNXM164981) + H2O (WATER) = succinate (MNXM25) + L-phenylalanine (MNXM741664)
Not balanced or not checked.
Compounds:
- N-Succinyl-L-phenylalanine (MNXM164981; sabiorkM:24649)
- H2O (WATER; mnx:WATER), H2O, charge 0, SMILES [H]O[H]
- succinate (MNXM25; chebi:30031), C4H4O4, charge -2, SMILES O=C([O-])CCC(=O)[O-]
- L-phenylalanine (MNXM741664; chebi:58095), C9H11NO2, charge 0, SMILES [NH3+][C@@H](CC1=CC=CC=C1)C(=O)[O-]
EC numbers: 3.5.1

The same reaction in each source database:
- SABIO-RK 9778: H2O + N-Succinyl-L-phenylalanine = L-Phenylalanine + Succinate
